Organism: Staphylococcus aureus (strain USA300)

Sub-pathway: L-methionine from L-homocysteine (MetE route)
Step 1 of 1: 5-methyltetrahydropteroyltriglutamate--homocysteine methyltransferase, gene metE (SAUSA300_0357), UniProt Q2FJQ7, EC 2.1.1.14
  5-methyltetrahydropteroyltri-L-glutamate + L-homocysteine = tetrahydropteroyltri-L-glutamate + L-methionine [RHEA:21196]
  Cofactors: Zn(2+)
  Function: Catalyzes the transfer of a methyl group from 5-methyltetrahydrofolate to homocysteine resulting in methionine formation.
  Evidence for the pathway: by sequence model

Pathway: L-methionine biosynthesis via de novo pathway (amino-acid biosynthesis) in Staphylococcus aureus (strain USA300).
